MNXR166824: reaction in the MetaNetX namespace

Reaction: reduced [NADPH--hemoprotein reductase] + O2 + (+)-artemisinic aldehyde = oxidized [NADPH--hemoprotein reductase] + (+)-artemisinate + H2O
Not balanced or not checked.

The same reaction in each source database:
- Rhea 33011: (+)-artemisinic aldehyde + reduced [NADPH--hemoprotein reductase] + O2 = (+)-artemisinate + oxidized [NADPH--hemoprotein reductase] + H2O + 2 H(+)
